Possible Homo sapiens genes, matched automatically to the figure's text: ATP8A2, APRT, MFAP1, IMPA1, BRAP, EMP2, NT5C2

Caption: Purine metabolic pathway changed by GCI. Seven of the 13 metabolites listed in Table 1 were purine metabolites. These are shown in the graphs, respectively. Values are shown relative to the sham-operated mice (Sham)
Paper: Hypothermia increases adenosine monophosphate and xanthosine monophosphate levels in the mouse hippocampus, preventing their reduction by global cerebral ischemia. Masaru Doshi, et al. Sci Rep. 2024;14(NA). PMC10850059, F3
Pathway figure: Purine metabolic pathway changed by GCI
